Reaction: fluoride (MNXM1092965) [side 1] = fluoride (MNXM1092965) [side 2]
Mass and charge balanced. Transport between compartments.
Compounds:
- fluoride (MNXM1092965; chebi:17051), F, charge -1, SMILES [F-]

The same reaction in each source database:
- BiGG: Fluoride [extracellular] = Fluoride [periplasm]
- BiGG: Fluoride [periplasm] = Fluoride [cytosol]
- MetaCyc: fluoride [inside] <=> fluoride [outside]
- Rhea: fluoride(in) = fluoride(out)
- ModelSEED: F- [inside] = F- [outside]

Names: Fluoride transport via diffusion; F- efflux transport; export of F-; F- efflux transporter; TRANS-RXN0-498.cp

Source identifiers: BiGG Ftex, BiGG Ftpp, MetaCyc TRANS-RXN0-498, Rhea 76159, ModelSEED rxn29228
MetaNetX MNXR124032
